PPFIA3 (Homo sapiens): relations recorded in HumanCyc
These relations were computed from reaction records, so a cited paper may support only one of the underlying steps.

PPFIA3 catalyses a step that precedes the step catalysed by SELENOO [PMID 30270044]; TPST1 [PMID 9501187]; TPST2.